Trans-omic analysis reveals opposite metabolic dysregulation between feeding and fasting in liver associated with obesity
Trans-omic analysis reveals opposite metabolic dysregulation between feeding and fasting in liver associated with obesity. Yunfan Bai, et al. iScience. 2024 Mar 15;27(3). PMC10960062, F5

Construction of activating and inhibiting condensed networks in ob/ob mice at ad libitum feeding(A) Activating condensed network containing activating regulations, differentially expressed or phosphorylated molecules connecting with activating regulations, and activated metabolic pathways in ob/ob mice.(B) Inhibiting condensed network containing inhibiting regulations, differentially expressed or phosphorylated molecules connecting with inhibiting regulations, and inhibited metabolic pathways in ob/ob mice. Metabolic pathways were shown in white ovals. Dashed boxes enclose metabolic pathways belonging to lipid, nucleotide, amino acid, and carbohydrate metabolism. The size of node and width of edge indicate the number of differentially expressed or phosphorylated molecules and differential regulations. Red, increased molecules or activating regulations in ob/ob mice; blue, decreased molecules or inhibiting regulations in ob/ob mice; magenta, the DPPs contain both increased and decreased phosphorylation sites in ob/ob mice

Automatic matches of the figure's words to Homo sapiens gene names (unchecked): MICE, TF, PPARG, NELFA, FOXA1, EP300, HNF4A, CREBBP, RXRA, XBP1, NR1D1, CEBPA, BRD4, CEBPB, NR3C1, RAD21, GPS2, ONECUT1
